MNXR123914: thymidylate synthase

Reaction: a 7,8-dihydrofolate (MNXM1101092) + dTMP (MNXM257) = a 5,10-methylenetetrahydrofolate (MNXM162297) + dUMP (MNXM234)
Not balanced or not checked.
Compounds:
- a 7,8-dihydrofolate (MNXM1101092; metacycM:DIHYDROFOLATE-GLU-N), C19H19N7O5*, charge -1, SMILES [*]C(=O)CC[C@H](NC(=O)C1=CC=C(NCC2=NC3=C(N=C(N)NC3=O)NC2)C=C1)C(=O)[O-]
- dTMP (MNXM257; chebi:63528), C10H13N2O8P, charge -2, SMILES CC1=CN([C@H]2C[C@H](O)[C@@H](COP(=O)([O-])[O-])O2)C(=O)NC1=O
- a 5,10-methylenetetrahydrofolate (MNXM162297; metacycM:METHYLENE-THF-GLU-N), C20H21N7O5*, charge -1, SMILES [*]C(=O)CC[C@H](NC(=O)C1=CC=C(N2C[C@H]3CNC4=C(C(=O)NC(N)=N4)N3C2)C=C1)C(=O)[O-]
- dUMP (MNXM234; chebi:246422), C9H11N2O8P, charge -2, SMILES O=C1C=CN([C@H]2C[C@H](O)[C@@H](COP(=O)([O-])[O-])O2)C(=O)N1
EC numbers: 2.1.1.45 (thymidylate synthase)

The same reaction in each source database:
- MetaCyc THYMIDYLATESYN-RXN: a 5,10-methylenetetrahydrofolate + dUMP => dTMP + a 7,8-dihydrofolate
- ModelSEED rxn47426: dUMP + METHYLENE-THF-GLU-N = dTMP + DIHYDROFOLATE-GLU-N
